Caption: Multi-pathway style encoder architecture with three distinct pathways: global pathway for overall color distribution, local pathway for spatial variations, and texture pathway using Gram matrices for fine-grained patterns. Features are concatenated and processed through a fully connected layer to generate the final style code zs
Paper: Structure-Preserving Histopathological Stain Normalization via Attention-Guided Residual Learning. Nuwan Madusanka, et al. Bioengineering (Basel). 2025 Sep;12(9). PMC12467461, F2
Pathway figure: Multi-pathway style encoder architecture with three distinct pathways: global pathway for overall color distribution, local pathway for spatial variations, and texture pathway using Gram matrices for fine-grained patterns
